Curated chemical-gene interactions, Comparative Toxicogenomics Database
Organism: Homo sapiens

The compound results in increased activity of protein:
- F2R (PMID 15037813)

Compound: seryl-arginyl-leucyl-leucyl-argininamide (MeSH C515806)
